Pathway figure: Insights on the cGAS-STING Signaling Pathway During Herpesvirus Infections
Paper: Insights on the cGAS-STING Signaling Pathway During Herpesvirus Infections. Lishuang Deng, et al. Front Immunol. 2022;13:931885. PMC9284214, F1
Automatic matches of the figure's words to Homo sapiens gene names (unchecked): GAST, IRF3, COMP

Caption: The classical cGAS-STING signaling pathway. The green arrows indicate the activation of this pathway and induction of the IFN-I response. The yellow arrow indicates the synthesis of cGAMP. The blue arrow indicates the phosphorylation of IRF3. Protein phosphorylation is depicted as P. The question mark indicates that the specific mechanism has not been elucidated.
